Reaction: Phosphatidyl choline(plasmodium,C18:2,C18:2) [side 1] = Phosphatidyl choline(plasmodium,C18:2,C18:2) [side 2]
Mass and charge balanced. Transport between compartments.
Compounds:
- Phosphatidyl choline(plasmodium,C18:2,C18:2) (MNXM1093832; biggM:pchol_pf_18_2_18_2)

The same reaction in each source database:
- BiGG: Phosphatidyl choline(plasmodium,C18:2,C18:2) [Golgi] = Phosphatidyl choline(plasmodium,C18:2,C18:2) [cytosol]

Names: Pcholpf182182tg

Source identifiers: BiGG pchol_pf_18_2_18_2tg
MetaNetX MNXR163337
